MNXR194993: acridone synthase

Reaction: octanoyl-CoA (MNXM1093479) + 3 malonyl-CoA (MNXM1106093) = Unknown (MNXM1104963) + 3 CO2 (MNXM13) + 4 CoA (MNXM727276)
Not balanced or not checked.
EC numbers: 2.3.1.159 (acridone synthase); 2.3.1.74 (chalcone synthase)

The same reaction in each source database:
- SABIO-RK 15569: 3 Malonyl-CoA + Octanoyl-CoA = Unknown + 4 Coenzyme A + 3 CO2
